Organism: Bifidobacterium longum (strain NCC 2705)

Member: Elongation factor P, gene efp (BL0065), UniProt Q8G818
  Location: Cytoplasm
  Function: Involved in peptide bond synthesis. Stimulates efficient translation and peptide-bond synthesis on native or reconstituted 70S ribosomes in vitro. Probably functions indirectly by altering the affinity of the ribosome for aminoacyl-tRNA, thus increasing their reactivity as acceptors for peptidyl transferase.
  Evidence for the pathway: by sequence model

Pathway: polypeptide chain elongation (protein biosynthesis) in Bifidobacterium longum (strain NCC 2705).
